Desfesoterodine (INN)
KEGG drug D10853

Properties:
* Formula: C22H31NO2
* Exact mass: 341.2355
* Mol weight: 341.49

Efficacy:
* Overactive bladder agent, Muscarinic acetylcholine receptor antagonist

Targets:
* CHRM3

Pathways of the targets:
* Neuroactive ligand-receptor interaction (hsa04080)

Comment:
* ATC code: G04BD13

Cross-references:
* CAS: 207679-81-0
* PubChem: 319902653
* ChEMBL: CHEMBL3348932
